Bacilysocin biosynthesis: steps and enzymes across species

Class: Antibiotic biosynthesis. Curated in 1 organisms.

Members:
- Phospholipase YtpA (EC 3.1.1.-), 1 protein
